Organism: Homo sapiens
EC: 3.6.5.-
Location: Cell membrane; Lipid-anchor; Cytoplasm; Cytoplasmic side
General function: Involved in GTP binding
Specific function: Binds GTP and exhibits intrinsic GTPase activity. May activate NF-kappa-B-mediated gene transcription. Promotes signal transduction through FRAP1, activates RPS6KB1, and is a downstream target of the small GTPase-activating proteins TSC1 and TSC2
Domains: Ras (PF00071)

Associated metabolites
Guanosine triphosphate

Gene Ontology
Component: cell part; membrane; intracellular
Function: hydrolase activity, acting on acid anhydrides; hydrolase activity, acting on acid anhydrides, in phosphorus-containing anhydrides; pyrophosphatase activity; purine nucleotide binding; nucleoside-triphosphatase activity; guanyl nucleotide binding; guanyl ribonucleotide binding; gtp binding; gtpase activity; hydrolase activity; catalytic activity; nucleotide binding; binding
Process: intracellular signal transduction; small gtpase mediated signal transduction; regulation of biological process; biological regulation; signal transduction; regulation of cellular process

References
PMID 14702039, PMID 15489334, PMID 16328882, PMID 12869548, PMID 16098514, PMID 16006564, PMID 17162089

Protein: GTPase RhebL1 (gene RHEBL1, UniProt Q8TAI7, HMDBP08536, locus 12q13.12); also called Ras homolog enriched in brain like-1 c, Ras homolog enriched in brain-like protein 1, Rheb-like protein 1, Rheb2, RhebL1c